Organism: Nocardioides sp. (strain ATCC BAA-499 / JS614)

Sub-pathway: O-succinyl-L-homoserine from L-homoserine
Step 1 of 1: Homoserine O-succinyltransferase, gene metXS (Noca_3630), UniProt A1SMU5, EC 2.3.1.46
  L-homoserine + succinyl-CoA = O-succinyl-L-homoserine + CoA [RHEA:22008]
  Location: Cytoplasm
  Evidence for the pathway: by sequence model

Pathway: L-methionine biosynthesis via de novo pathway (amino-acid biosynthesis) in Nocardioides sp. (strain ATCC BAA-499 / JS614).
